Operon: ydcO
Organism: Escherichia coli K-12 MG1655
Source: RegulonDB 14.5
Location: 1504905-1506080, reverse strand
Promoter sequences: the transcription start is the capital letter

Genes in order:
1. ydcO (b1433): putative transport protein YdcO

Transcription units:
- ydcO; repressed by SutR. Weak evidence.
